Reaction: chloroacetate (MNXM1468) = Chloroacetyl chloride (MNXM5082) + H2O (WATER)
Not balanced or not checked.
Compounds:
- chloroacetate (MNXM1468; chebi:23123), C2H2ClO2, charge -1, SMILES O=C([O-])CCl
- Chloroacetyl chloride (MNXM5082; chebi:34624), C2H2Cl2O, charge 0, SMILES O=C(Cl)CCl
- H2O (WATER; mnx:WATER), H2O, charge 0, SMILES [H]O[H]

The same reaction in each source database:
- KEGG: Chloroacetyl chloride + H2O <=> Chloroacetic acid
- ModelSEED: H2O + Chloroacetyl chloride = Chloroacetic acid

Names: R07096

Source identifiers: KEGG R07096, ModelSEED rxn07182
MetaNetX MNXR110804
